MNXR112022: R08477

Reaction: 1-pyrroline (MNXM1880) + anthranilate (MNXM188) = Peganine (MNXM7625)
Not balanced or not checked.
Compounds:
- 1-pyrroline (MNXM1880; chebi:36781), C4H8N, charge 1, SMILES C1=[NH+]CCC1
- anthranilate (MNXM188; chebi:16567), C7H6NO2, charge -1, SMILES NC1=C(C(=O)[O-])C=CC=C1
- Peganine (MNXM7625; chebi:7949), C11H12N2O, charge 0, SMILES O[C@@H]1CCN2CC3=CC=CC=C3N=C12

The same reaction in each source database:
- KEGG R08477: Anthranilate + 1-Pyrroline <=> Peganine
- ModelSEED rxn12122 (R08477): Anthranilate + 1-Pyrroline = Vasicine
